Protein: Cacng2 (calcium voltage-gated channel auxiliary subunit gamma 2)
Species: Rattus norvegicus
Database: PhosphoSitePlus regulatory sites
Protein type: Channel, calcium; Membrane protein, integral; Membrane protein, multi-pass
UniProt: Q71RJ2

Modified sites with a known effect (10):
- S228 phosphorylation: SAITRIPsYRYRYQR | function: molecular association, regulation | process: neural plasticity | protein binding: PSD-95 (induced) | PMID 25843401
- S237 phosphorylation: RYRYQRRsRSSSRST | function: molecular association, regulation | process: neural plasticity | protein binding: PSD-95 (induced) | PMID 25843401
- S239 phosphorylation: RYQRRSRsSSRSTEP | function: molecular association, regulation | process: neural plasticity | protein binding: PSD-95 (induced) | PMID 25843401
- S240 phosphorylation: YQRRSRSsSRSTEPS | function: molecular association, regulation | process: neural plasticity | protein binding: PSD-95 (induced) | PMID 25843401
- S241 phosphorylation: QRRSRSSsRSTEPSH | function: molecular association, regulation | process: neural plasticity | protein binding: PSD-95 (induced) | PMID 25843401
- S243 phosphorylation: RSRSSSRsTEPSHSR | function: molecular association, regulation | process: neural plasticity | protein binding: PSD-95 (induced) | PMID 25843401
- S247 phosphorylation: SSRSTEPsHSRDASP | function: molecular association, regulation | process: neural plasticity | protein binding: PSD-95 (induced) | PMID 25843401
- S249 phosphorylation: RSTEPSHsRDASPVG | function: molecular association, regulation | process: neural plasticity | protein binding: PSD-95 (induced) | PMID 25843401
- S253 phosphorylation: PSHSRDAsPVGVKGF | function: molecular association, regulation | process: neural plasticity | protein binding: PSD-95 (induced) | PMID 25843401
- T321 phosphorylation: NTANRRTtPV_____ | function: molecular association, regulation | protein binding: PSD-95 (induced); PSD-95 (disrupted) | PMID 12122038; 19968761
